Pathway figure: Schematic representation shows the mechanism of regulatory RAP1 through NFKB pathway, which leads to the induction of cellular senescence
Paper: Shelterin Complex at Telomeres: Implications in Ageing. Seyed Mostafa Mir, et al. Clin Interv Aging. 2020;15:827-839. PMC7276337, F3
Possible Homo sapiens genes, matched automatically to the figure's text: ATM, RASSF5, NFKB1, NFKB2, REL, RELA, RELB

Caption: Schematic representation shows the mechanism of regulatory RAP1 through NF-κB pathway, which leads to the induction of cellular senescence.
